Pathway: molybdopterin biosynthesis
Organism: Alkaliphilus oremlandii (strain OhILAs) (Clostridium oremlandii (strain OhILAs))

Class: Cofactor biosynthesis

Member: GTP 3',8-cyclase, gene moaA (Clos_0570), UniProt A8MLW5, EC 4.1.99.22
  GTP + AH2 + S-adenosyl-L-methionine = (8S)-3',8-cyclo-7,8-dihydroguanosine 5'-triphosphate + 5'-deoxyadenosine + L-methionine + A + H(+) [RHEA:49576]
  Cofactors: [4Fe-4S] cluster
  Function: Catalyzes the cyclization of GTP to (8S)-3',8-cyclo-7,8-dihydroguanosine 5'-triphosphate.
  Evidence for the pathway: by sequence model
